MNXR171050: reaction in the MetaNetX namespace

Reaction: ajmalicine + reduced [NADPH--hemoprotein reductase] + A + O2 = oxidized [NADPH--hemoprotein reductase] + AH2 + serpentine + 2 H2O
Not balanced or not checked.
Compounds:
- ajmalicine (MNXM102409; chebi:142527), C21H25N2O3, charge 1, SMILES COC(=O)C1=CO[C@@H](C)[C@H]2C[NH+]3CCC4=C(NC5=CC=CC=C54)[C@@H]3C[C@H]12
- reduced [NADPH--hemoprotein reductase] (MNXM1090405; rheaG:11964)
- A (MNXM35; chebi:13193), H4*, charge 0, SMILES [H][*]([H])([H])[H]
- O2 (MNXM735438; chebi:15379), O2, charge 0, SMILES O=O
- oxidized [NADPH--hemoprotein reductase] (MNXM1090406; rheaG:11965)
- AH2 (MNXM1105763; chebi:17499), H4*, charge 0, SMILES [H][*]([H])([H])[H]
- serpentine (MNXM12934; chebi:142531), C21H21N2O3, charge 1, SMILES COC(=O)C1=CO[C@@H](C)[C@H]2C[N+]3=CC=C4C5=CC=CC=C5NC4=C3C[C@H]12
- H2O (WATER; mnx:WATER), H2O, charge 0, SMILES [H]O[H]

The same reaction in each source database:
- Rhea 58132: ajmalicine + A + reduced [NADPH--hemoprotein reductase] + O2 = serpentine + AH2 + oxidized [NADPH--hemoprotein reductase] + 2 H2O + H(+)
